MNXR114381: 2-epi-5-epi-valiolone 2-epimerase

Reaction: 5-epi-valiolone = 2-epi-5-epi-valiolone
Mass and charge balanced.
Compounds:
- 5-epi-valiolone (MNXM10304; chebi:84361), C7H12O6, charge 0, SMILES O=C1C[C@@](O)(CO)[C@@H](O)[C@H](O)[C@H]1O
- 2-epi-5-epi-valiolone (MNXM9820; chebi:84187), C7H12O6, charge 0, SMILES O=C1C[C@@](O)(CO)[C@@H](O)[C@H](O)[C@@H]1O
EC numbers: 5.1.3.33 (2-epi-5-epi-valiolone epimerase)

The same reaction in each source database:
- KEGG R11079 (2-epi-5-epi-valiolone 2-epimerase): 2-epi-5-epi-Valiolone <=> 5-epi-Valiolone
- MetaCyc RXN-9141: 2-epi-5-epi-valiolone => 5-epi-valiolone
- Rhea 45564: 2-epi-5-epi-valiolone = 5-epi-valiolone
- ModelSEED rxn25386 (RXN-9141.c): 2-epi-5-epi-valiolone = 5-epi-valiolone
